# LMP014137, glycerophosphodiester phosphodiesterase domain containing 2 (Macaca mulatta)

Lipid-related gene in the LIPID MAPS Proteome Database (LMP014137).

Map Location: chromosome:X